(Gal)3 (GlcNAc)4 (LFuc)1 (Man)3 (Neu5Gc)1
KEGG glycan G01320

Properties:
- Mass: 2257
- Composition: (Gal)3 (GlcNAc)4 (LFuc)1 (Man)3 (Neu5Gc)1
